Permanent cell cycle exit in G2 phase after DNA damage in normal human fibroblasts
Permanent cell cycle exit in G2 phase after DNA damage in normal human fibroblasts. Fabienne Baus, et al. EMBO J. 2003 Aug 1;22(15):3992-4002. PMC169060, F7

Fig. 7. Role of p21 in directing cell cycle exit after DNA damage in G2. In response to DNA damage (bleomycin) and the inhibition of topoisomerase II (ICRF-193), ATM and ATR kinases, respectively, are activated (). In E6 cells, the inactivation of Cdc25 via the ATR pathway by ICRF-193 is less efficient. Cell cycle arrest is accomplished by a network of enzymes that block activation of the mitotic kinases cyclin A–Cdk1 and cyclin B1–Cdk1. The question mark refers to the fact that the role of p21 in inactivating cyclin B1–Cdk1 complexes is less well established. In addition to blocking activation of mitotic kinases, p21 also inactivates Cdks involved in the hyperphosphorylation of pocket proteins (PP) of the retinoblastoma family (pRb, p107 and p130) leading to the accumulation of hypophosphorylated (active) pocket proteins. The resulting sequestration of transcription factors of the E2F family would block transcription of a number of genes involved in G2/M progression (; ), thereby driving cell cycle exit in G2. In mouse fibroblasts and tumour-derived cell lines, the exit is accomplished only after mitosis but before cytokinesis, giving rise to tetraploid cells (2G1 exit; cf. ). The model also shows that, in the case of ICRF-193-induced G2 arrest, the inactivation of Cdc25 pathways is less efficient than that provoked by double-strand DNA breaks (bleomycin).
